Compound: Spiromesifen
KEGG compound C18488

Properties
  Formula: C23H30O4
  Exact mass: 370.2144
  Mol weight: 370.4819

Classification
  Pesticides > Pesticides > Insecticides > Others

Cross-references
  CAS: 283594-90-1
  PubChem: 124489162
  ChEBI: 38640
